Curated chemical-gene interactions, Comparative Toxicogenomics Database
Organism: Rattus norvegicus

The compound results in decreased phosphorylation of protein:
- Crk (PMID 16187300)

Interactions in context:
- the compound inhibits the reaction [Hydrogen Peroxide results in increased phosphorylation of CRK protein] (PMID 16187300)

Compound: tyrphostin B44 (MeSH C100661)
